A compound

Properties
- Formula: C21H32O3
- Exact mass: 332.2351
- Mol weight: 332.48

Reactions
- this compound + NADP+ <=> 17alpha-Hydroxyprogesterone + NADPH + H+ (R03325, EC 1.1.1.149)

Pathways
- Steroid hormone biosynthesis (map00140)

Classification
- Lipids > ST  Sterol lipids > ST02 Steroids > ST0203 C21 steroids (gluco/mineralocorticoids, progestogins) and derivatives

The compound described above: 17alpha,20alpha-Dihydroxypregn-4-en-3-one
KEGG compound C04518

Cross-references
- CAS: 652-69-7
- PubChem: 7131
- LIPIDMAPS: LMST02030183
- NIKKAJI: J396.241E
